Proposed mechanism for ATP synthesis/hydrolysis
The 2.8-Å structure of rat liver F1-ATPase: Configuration of a critical intermediate in ATP synthesis/hydrolysis. Mario A. Bianchet, et al. Proc Natl Acad Sci U S A. 1998 Sep 15;95(19):11065-11070. PMC21596, F6

Proposed mechanism for ATP synthesis/hydrolysis. In the figure, β subunits in one F1 molecule are labeled β1, β2, and β3. Two configurations of the enzyme are sufficient to describe all of the intermediates in the proposed reaction pathway: (i) the three-nucleotide structure with T (tight), L (loose), and C (closed) sites in the β subunits (I and II, boxed by the green dashed line); and (ii) the two-nucleotide structure with T, L, and O (open) sites (III, boxed by the red dashed line). Conformations T and T′ of the β subunit are highly similar, but T contains ATP and T′ contains ADP plus Pi. Starting with the most stable species (I), ATP synthesis proceeds through a proton translocation driven conformational change. This transformation (I to II) can occur only with ATP in the T site. Next, ATP is released from the C site which, after release, changes to the O conformation. After intermediate III is reached, the molecule binds ADP in the O site, which immediately changes to the C-conformation, and Pi in the L site becomes species I (but with subunit numbers cyclically permuted). The reaction proceeds cyclically through these steps. Note that, in this mechanism, in contrast to previous proposals (, , , ), the concerted conformational change involving all three β subunits (I to II) occurs in the three nucleotide form of the enzyme and does not involve a β subunit in the open conformation.
